Organism: Klebsiella pneumoniae subsp. pneumoniae (strain ATCC 700721 / MGH 78578)

Sub-pathway: (S)-tetrahydrodipicolinate from L-aspartate
Step 3 of 4: 4-hydroxy-tetrahydrodipicolinate synthase, gene dapA (KPN78578_27610), UniProt A6TCA1, EC 4.3.3.7
  L-aspartate 4-semialdehyde + pyruvate = (2S,4S)-4-hydroxy-2,3,4,5-tetrahydrodipicolinate + H2O + H(+) [RHEA:34171]
  Location: Cytoplasm
  Evidence for the pathway: by sequence model
Step 4 of 4: 4-hydroxy-tetrahydrodipicolinate reductase, gene dapB (KPN78578_00380), UniProt A6T4H8, EC 1.17.1.8
  (S)-2,3,4,5-tetrahydrodipicolinate + NAD(+) + H2O = (2S,4S)-4-hydroxy-2,3,4,5-tetrahydrodipicolinate + NADH + H(+) [RHEA:35323]
  (S)-2,3,4,5-tetrahydrodipicolinate + NADP(+) + H2O = (2S,4S)-4-hydroxy-2,3,4,5-tetrahydrodipicolinate + NADPH + H(+) [RHEA:35331]
  Location: Cytoplasm
  Function: Catalyzes the conversion of 4-hydroxy-tetrahydrodipicolinate (HTPA) to tetrahydrodipicolinate.
  Evidence for the pathway: by sequence model

Sub-pathway: LL-2,6-diaminopimelate from (S)-tetrahydrodipicolinate (succinylase route)
Step 1 of 3: 2,3,4,5-tetrahydropyridine-2,6-dicarboxylate N-succinyltransferase, gene dapD (KPN78578_01780), UniProt A6T4W8, EC 2.3.1.117
  (S)-2,3,4,5-tetrahydrodipicolinate + succinyl-CoA + H2O = (S)-2-succinylamino-6-oxoheptanedioate + CoA [RHEA:17325]
  Location: Cytoplasm
  Evidence for the pathway: by sequence model
Step 3 of 3: Succinyl-diaminopimelate desuccinylase, gene dapE (KPN78578_27540), UniProt A6TC94, EC 3.5.1.18
  N-succinyl-(2S,6S)-2,6-diaminopimelate + H2O = (2S,6S)-2,6-diaminopimelate + succinate [RHEA:22608]
  Cofactors: Zn(2+), Co(2+)
  Function: Catalyzes the hydrolysis of N-succinyl-L,L-diaminopimelic acid (SDAP), forming succinate and LL-2,6-diaminopimelate (DAP), an intermediate involved in the bacterial biosynthesis of lysine and meso-diaminopimelic acid, an essential component of bacterial cell walls.
  Evidence for the pathway: by sequence model

Pathway: L-lysine biosynthesis via DAP pathway (amino-acid biosynthesis) in Klebsiella pneumoniae subsp. pneumoniae (strain ATCC 700721 / MGH 78578).
